iAM_Pf480: Vitamin B6 metabolism
Organism: Plasmodium falciparum 3D7
3 reactions and 2 genes.
The model file names no subsystems; reactions are grouped by the subsystem or pathway that their identifiers have in BiGG, VMH, KEGG or MetaCyc, so a group may be only a fragment of its pathway.

1. Pyridoxamine:oxygen oxidoreductase (deaminating) (PYDXO_1), EC 1.4.3.5
   H2O + O2 + Pyridoxamine <-> Hydrogen peroxide + Ammonium + Pyridoxal  (cytosol)

2. Pyridoxal dehydrogenase (PYDXDH), EC 1.2.3.8
   H2O + O2 + Pyridoxal <-> 4-Pyridoxate + Hydrogen peroxide  (cytosol)
   Genes: PF3D7_1364600 or PF3D7_1409100

3. Pyridoxine:NADP+ 4-oxidoreductase (PYDXOR), EC 1.1.1.65
   H+ + NADPH + Pyridoxal <-> NADP+ + Pyridoxine  (cytosol)

Genes: PF3D7_1364600, PF3D7_1409100